Dichlorodiphenyl Dichloroethylene
Sus scrofa, Comparative Toxicogenomics Database, MeSH D003633

Dichlorodiphenyl Dichloroethylene results in decreased expression of mRNA:
- CYP11A1 (PMID 11226075)

Dichlorodiphenyl Dichloroethylene results in increased activity of protein:
- CYP19A1 (PMID 18195494)

Interactions in context:
- Dichlorodiphenyl Dichloroethylene inhibits the reaction [Cholera Toxin results in increased expression of CYP11A1 mRNA] (PMID 11226075)
